Relations of Homo sapiens KLHL28 in Comparative Toxicogenomics Database, through Pathway Commons

KLHL28 is affected by (-)-demecolcine [PMID 23649840]; 2,2',4,4'-Tetrabromodiphenyl ether [PMID 19095052]; 2,3,7,8-tetrachlorodibenzodioxine [PMID 22574217, 24680724]; Copper [PMID 20971185]; L-BMAA [PMID 27796937]; Vincristine [PMID 23649840]; aflatoxin B1 [PMID 27153756]; amiodarone [PMID 19774075]; atrazine [PMID 22378314]; benzo[a]pyrene [PMID 27901495]; cyclosporin A [PMID 25562108]; ethyl methanesulfonate [PMID 23649840]; formaldehyde [PMID 23649840]; iron dichloride [PMID 35984750]; levonorgestrel [PMID 19074003]; mercury dichloride [PMID 27188386]; methyl methanesulfonate [PMID 23649840]; methylmercury chloride [PMID 23179753]; methylparaben [PMID 31745603]; paracetamol [PMID 21420995, 33387578]; quercitrin [PMID 25193878]; sodium arsenite [PMID 28589171]; testosterone [PMID 33359661]; testosterone undecanoate [PMID 19074003]; trichostatin A [PMID 28542535].
KLHL28 is affected by urethane [PMID 28818685]; valproic acid [PMID 23179753, 24935251, 25192806, 25979313, 27188386, 28001369 and 1 more]; vorinostat [PMID 27188386].